MNXR196589: steroid 15beta-monooxygenase

Reaction: 15beta-hydroxyprogesterone (MNXM1372066) + 2 an oxidized [2Fe-2S] ferredoxin (MNXM20146) + H2O (WATER) = 2 H(+) (MNXM1) + 2 a reduced [2Fe-2S] ferredoxin (MNXM21524) + progesterone (MNXM730474) + O2 (MNXM735438)
Mass and charge balanced.
EC numbers: 1.14.15.8 (steroid 15beta-monooxygenase)

The same reaction in each source database:
- ModelSEED rxn47296: O2 + 2 H+ + Progesterone + 2 Reduced-2Fe-2S-Ferredoxins = H2O + 15beta-Hydroxyprogesterone + 2 Oxidized-2Fe-2S-Ferredoxins
